Category: Breast tumors
Organism: Homo sapiens
Source: UniProt tissue, tissue

Members (9):
1. CPEB1, HIPK2, NEK8, PYHIN1, SLC5A8, THOC1, TIGAR, TRIB3, TRIM25